Anaerobic dimethyl sulfoxide reductase chain A (dmsA, b0894, UniProt P18775); also called DMSO reductase

Organism: Escherichia coli K-12 MG1655
EC: 1.8.5.3
Location: Cell membrane; Peripheral membrane protein; Cytoplasmic side
General function: Involved in dimethyl sulfoxide reductase activity
Specific function: Terminal reductase during anaerobic growth on various sulfoxide and N-oxide compounds. Allows E.coli to grow anaerobically on Me(2)SO as respiratory oxidant

Reactions
Menaquinol 8 + Dimethyl sulfoxide + 2 Hydrogen ion + 2 Electron => menaquinone-8 + Dimethyl sulfide + Water + 2 Hydrogen ion
Dimethyl sulfoxide + Menaquinol 8 => Dimethyl sulfide + Water + Menaquinone 8

Metabolites
2-Demethylmenaquinol 8; 2-Demethylmenaquinone 8; Dimethyl sulfide; Dimethyl sulfoxide; Hydrogen ion; Menaquinol 6; Menaquinol 8; Menaquinone; Trimethylamine; Trimethylamine N-Oxide; Water

Gene Ontology
Function: 4 iron, 4 sulfur cluster binding; binding; catalytic activity; cation binding; dimethyl sulfoxide reductase activity; electron carrier activity; ion binding; iron-sulfur cluster binding; metal cluster binding; metal ion binding; molybdenum ion binding; oxidoreductase activity; oxidoreductase activity, acting on a sulfur group of donors; transition metal ion binding
Process: metabolic process; oxidation reduction

References
PMID 3062312, PMID 9278503, PMID 16738553, PMID 8905232, PMID 2170332, PMID 10801884, PMID 8125918, PMID 17218314